One subsystem of iPC815, a genome-scale metabolic model of Yersinia pestis CO92: 1 reaction and 1 gene.

1. Arabinose-5-phosphate isomerase, EC 5.3.1.13
   D-Ribulose 5-phosphate ⇌ D-Arabinose 5-phosphate  (cytosol)
   Genes: kdsD

Subsystem: carbohydrate metabolism